Reaction class: C1c-C8y:*-*:C1c+C5a+O1a-C8y+C8y+O1a; C1c-C8y:O1a+*-*+C8y:C1b+C1c-C1b+C8y; C5a-C8y:O5a+*-*+N5x:C1a+C1c-C1a+C8y
KEGG reaction class RC03202 (atom-type changes at the reaction centre, the different atoms and the matched atoms)

## Substrate-product pairs
Pyridoxine / 1-Deoxy-D-xylulose

## Reactions
Pyridoxine <=> 1-Deoxy-D-xylulose + 4-Hydroxy-L-threonine (R01913)
